DNA-directed RNA polymerases I, II, and III subunit RPABC2 (gene POLR2F, UniProt P61218, HMDBP11912, locus 22q13.1); also called RNA polymerases I, II, and III subunit ABC2, DNA-directed RNA polymerase II subunit F, DNA-directed RNA polymerases I, II, and III 14.4 kDa polypeptide, RPABC14.4, RPB6 homolog, RPC15, RPB14.4

Organism: Homo sapiens
Specific function: DNA-dependent RNA polymerase catalyzes the transcription of DNA into RNA using the four ribonucleoside triphosphates as substrates. Common component of RNA polymerases I, II, and III which synthesize ribosomal RNA precursors, mRNA precursors and many functional non-coding RNAs, and small RNAs, such as 5S rRNA and tRNAs, respectively. Pol II is the central component of the basal RNA polymerase II transcription machinery. Pols are composed of mobile elements that move relative to each other. In Pol II, POLR2F/RPB6 is part of the clamp element and togther with parts of RPB1 and RPB2 forms a pocket to which the RPB4-RPB7 subcomplex binds (By similarity).

Reactions
reaction R00435 (experimental data)
reaction R00441 (experimental data)
reaction R00442 (experimental data)
reaction R00443 (experimental data)

Associated metabolites
Adenosine triphosphate; Pyrophosphate; Guanosine triphosphate; Cytidine triphosphate; Uridine triphosphate

Pathways
Cytosolic DNA-sensing pathway (map04623); Epstein-Barr virus infection (map05169); Huntington disease (map05016); Purine metabolism (map00230); Pyrimidine metabolism (map00240); RNA polymerase (map03020)

Gene Ontology
Biological process: transcription elongation from RNA polymerase II promoter; transcription elongation from RNA polymerase III promoter; termination of RNA polymerase III transcription; 7-methylguanosine mRNA capping; transcription-coupled nucleotide-excision repair; protein phosphorylation; mRNA splicing, via spliceosome; positive regulation of viral transcription; transcription initiation from RNA polymerase II promoter; viral reproduction
Cellular component: nucleolus; DNA-directed RNA polymerase II, core complex
Molecular function: DNA-directed RNA polymerase activity; DNA binding